Organism: Homo sapiens
Source: CORUM
Purification: cosedimentation in solution
Reference: PMID 16115876

Subunits (1):
- CLPX (caseinolytic mitochondrial matrix peptidase chaperone subunit X): ATP-dependent Clp protease ATP-binding subunit clpX-like, mitochondrial; 6 copies

Complex: ClpX complex, hexameric
Functions: protein binding; mitochondrion
